Saccharopine (1) and pipecolic acid (2) pathways are crucial for L-lysine catabolism
Combination Therapy with Pyridoxine and Arginine Supplementations along with a Lysine-Restricted Diet in Individuals with Pyridoxine-Dependent Epilepsy: A Comprehensive Systematic Review. Ali Jafari, et al. Curr Dev Nutr. 2025 Aug;9(8). PMC12341594, F1

Saccharopine (1) and pipecolic acid (2) pathways are crucial for L-lysine catabolism. The L-pipecolic acid pathway involves the lysine-ketoglutarate reductase (LKR) and saccharopine dehydrogenase (SDH) domains of the bifunctional aminoadipic semialdehyde synthase (AASS) enzyme. Deficiency of antiquitin, encoded by the ALDH7A1 gene, results in pyridoxine-dependent epilepsy (PDE), causing an accumulation of α-aminoadipic-δ-semialdehyde (AASS) and piperideine-6-carboxilic acid (P6C)

Candidate Homo sapiens genes, from OCR of the figure and alias matching: AASS, PIPOX, ALDH7A1
